# Gcgr
Organism: Rattus norvegicus
Protein name: Glucagon receptor

Ligands in cell-cell communication lists:
1. Gcg (Pro-glucagon): listed by ConnectomeDB2025; PMID 23863937, 4305077